Possible Homo sapiens genes, matched automatically to the figure's text: PIK3R4, PIK3CG, PIK3CB, SMAD4, PIK3R5, PIK3CD, SMAD2, PIK3R6, SMAD3, PIK3CA, SMAD5, SMAD1, SMAD6, SMAD9, SMAD7, AKT2, TGFBR2, AKT1, PIK3R3, TGFBR1, AKT3

Caption: Initiation of the TGF-β signaling cascade occurs upon ligand binding to TβRII and subsequent TβRI-TβRII hetero-tetrameric complex formation, and TβRI is activated through phosphorylated in the cytoplasmic GS domain. This is followed by activation of intracellular signaling mediators of TGF-β1. The canonical Smad pathway involves activation of Smad2/3 through recruitment and phosphorylation by activated TβRI, and requires kinase activity of TβRI. Smad2/3 is then released from the receptor complex to interact with Smad4 to transmit TGF-β1 signals. TGF-β1 also induces various non-Smad signaling pathways, including the PI3K/AKT, Rho-like GTPases, and the MAPKs.
Paper: TGF-β signaling via TAK1 pathway: Role in kidney fibrosis. Mary E. Choi, et al. Semin Nephrol. ;32(3):244-252. PMC3407377, Fig. 1
Pathway figure: TGFB signaling via TAK1 pathway: Role in kidney fibrosis
